TRBV19
Organism: Homo sapiens
Identifier: A0A075B6N1
Protein name: T cell receptor beta variable 19

Regulation collected from pathway and interaction resources:
1. AR (Androgen receptor) regulates transcription of TRBV19 [HTRIdb; PMID 20610535]
2. FOXP3 (Forkhead box protein P3) regulates transcription of TRBV19 [HTRIdb; PMID 20554955]

Intercellular roles and location: plasma membrane, receptor